CDP-diacylglycerol degradation in Escherichia coli O17:K52:H18 (strain UMN026 / ExPEC)

Class: Phospholipid metabolism

Sub-pathway: phosphatidate from CDP-diacylglycerol
Step 1 of 1: CDP-diacylglycerol pyrophosphatase, gene cdh (ECUMN_4446), UniProt B7NFL5, EC 3.6.1.26
  a CDP-1,2-diacyl-sn-glycerol + H2O = a 1,2-diacyl-sn-glycero-3-phosphate + CMP + 2 H(+) [RHEA:15221]
  Location: Cell inner membrane; Single-pass membrane protein
  Evidence for the pathway: by sequence model
